EC 3.5.1.16, acetylornithine deacetylase (SABIO-RK enzyme)
Other names: N2-acetyl-L-ornithine amidohydrolase; acetylornithinase; N-acetylornithinase; 2-N-acetyl-L-ornithine amidohydrolase
Class: Hydrolases > Acting on carbon-nitrogen bonds, other than peptide bonds > In linear amides

Reactions measured:
- H2O + N2-Acetyl-L-ornithine <-> Acetate + L-Ornithine
- H2O + N-Acetyl-L-alanine <-> L-Alanine + Acetate
- H2O + N-Acetyl-L-asparagine <-> L-Asparagine + Acetate
- H2O + N-Acetyl-L-cysteine <-> L-Cysteine + Acetate
- H2O + N-Acetyl-L-glutamine <-> L-Glutamine + Acetate
- H2O + N-Chloroacetylglycine <-> Glycine + Chloroacetic acid
- H2O + N-Acetyl-L-leucine <-> L-Leucine + Acetate
- H2O + N-Acetyl-L-lysine <-> L-Lysine + Acetate
- H2O + N-Acetyl-L-methionine <-> L-Methionine + Acetate
- H2O + N-Formyl-L-methionine <-> L-Methionine + Formate
- H2O + N-Acetyl-DL-serine <-> Acetate + Serine